1,2,4,5-benzenetetraamine
Homo sapiens, Comparative Toxicogenomics Database, MeSH C539551

1,2,4,5-benzenetetraamine results in decreased expression of protein modified form:
- PTK2, PXN (PMID 28371048)

1,2,4,5-benzenetetraamine results in increased activity of protein:
- HSF1 (PMID 34170685)

Interactions in context:
- 1,2,4,5-benzenetetraamine inhibits the reaction [EGF protein results in increased phosphorylation of MAPK1 protein] (PMID 26109002)
- 1,2,4,5-benzenetetraamine inhibits the reaction [EGF protein results in increased phosphorylation of MAPK3 protein] (PMID 26109002)
- 1,2,4,5-benzenetetraamine inhibits the reaction [EGF protein results in increased phosphorylation of PTK2 protein] (PMID 26109002)
- 1,2,4,5-benzenetetraamine promotes the reaction [Plant Extracts results in decreased phosphorylation of PTK2 protein] (PMID 28371048)
- Plant Extracts promotes the reaction [1,2,4,5-benzenetetraamine results in decreased expression of PTK2 protein modified form] (PMID 28371048)
- 1,2,4,5-benzenetetraamine promotes the reaction [Plant Extracts results in decreased phosphorylation of PXN protein] (PMID 28371048)
- Plant Extracts promotes the reaction [1,2,4,5-benzenetetraamine results in decreased expression of PXN protein modified form] (PMID 28371048)

Effects on cell and tissue processes:
- 1,2,4,5-benzenetetraamine inhibits the reaction [EGF protein results in increased activation of protein kinase B activity], in Pancreas, Cell Line, Tumor (PMID 26109002)
- 1,2,4,5-benzenetetraamine promotes the reaction [[Plant Extracts results in increased negative regulation of extracellular matrix disassembly] which results in increased negative regulation of cell motility], in A549 Cells (PMID 28371048)
- 1,2,4,5-benzenetetraamine results in increased negative regulation of cell motility, in A549 Cells (PMID 28371048)
- [1,2,4,5-benzenetetraamine results in increased negative regulation of extracellular matrix disassembly] which results in increased negative regulation of cell motility, in A549 Cells (PMID 28371048)
- Plant Extracts promotes the reaction [1,2,4,5-benzenetetraamine results in increased negative regulation of cell motility], in A549 Cells (PMID 28371048)
- Plant Extracts promotes the reaction [[1,2,4,5-benzenetetraamine results in increased negative regulation of extracellular matrix disassembly] which results in increased negative regulation of cell motility], in A549 Cells (PMID 28371048)
- 1,2,4,5-benzenetetraamine promotes the reaction [Plant Extracts results in increased negative regulation of extracellular matrix disassembly], in A549 Cells (PMID 28371048)
- 1,2,4,5-benzenetetraamine results in increased negative regulation of extracellular matrix disassembly, in A549 Cells (PMID 28371048)
- Plant Extracts promotes the reaction [1,2,4,5-benzenetetraamine results in increased negative regulation of extracellular matrix disassembly], in A549 Cells (PMID 28371048)
- 1,2,4,5-benzenetetraamine results in increased positive regulation of cell death, in Mammary Glands, Human, Cell Line, Tumor (PMID 25330770)
- 1,2,4,5-benzenetetraamine inhibits the reaction [EGF protein results in increased positive regulation of cell migration], in Pancreas, Cell Line, Tumor (PMID 26109002)
